Ortholog: iron complex transport system ATP-binding protein
KEGG ortholog K02013
Symbol: ABC.FEV.A
EC: 7.2.2.-

Functional classification
- KEGG Orthology (KO) > Brite Hierarchies > Protein families: signaling and cellular processes > Transporters
- Transporters > ABC transporters, prokaryotic type > Metallic cation, iron-siderophore and vitamin B12 transporters > Iron complex transporter

Genes in model organisms
- Bacillus subtilis subsp. subtilis 168: ylmA
- Mycobacterium tuberculosis H37Rv: Rv3041c
- Pseudomonas aeruginosa PAO1: PA2912

Cross-references
- COG: COG1120
- GO: 0015623
- TC: 3.A.1.14
